phosphoenolpyruvate mutase (EC 5.4.2.9): catalytic mechanism

Phosphoenolpyruvate (PEP) mutase catalyses the conversion of PEP to 3-phosphonopyruvate which is the P-C bond forming step of the biosynthetic pathways leading to phosphonate natural products. Phosphonates are secondary metabolites, some of which have antibiotic activity. The structure of the enzyme is that of a modified alpha-beta barrel with only 7 beta sheets in the core of the barrel.
Reference protein: Phosphoenolpyruvate phosphomutase,  (P56839) of Mytilus edulis (Blue mussel)
Reaction: phosphonatoenolpyruvate (CHEBI:58702) + hydron (CHEBI:15378) => 3-phosphonatopyruvate(2-) (CHEBI:71402)

Mechanism proposal 1 (rating 3 of 3): This mechanism proposal represents the dissociative mechanism with a trigonal metaphosphate intermediate. Here the metaphosphate dissociates from the phosphoenolpyruvate substrate. Followed by an oxyanion initiated a nulceophilic attack of the C3 on the metaphosphate to form the product.
Step 1. The metaphosphate dissociates from the phosphoenolpyruvate substrate.
Step 2. The oxyanion initiated a nulceophilic attack of the C3 on the metaphosphate to form the product. The metaphosphate's interactions hole is stationary, whilst the C1-C2 bond os the pyruvate enolate rotates so that the C3-P bond can be formed [PMID:12162742].
Chemical components: bimolecular nucleophilic addition, intermediate terminated, overall product formed, heterolysis, overall reactant used, intermediate formation, native state of enzyme regenerated
References: Helix swapping between two α/β barrels: crystal structure of phosphoenolpyruvate mutase with bound Mg2+–oxalate (PMID:10378273); Dissociative Phosphoryl Transfer in PEP Mutase Catalysis: Structure of the Enzyme/Sulfopyruvate Complex and Kinetic Properties of Mutants†,‡ (PMID:12162742); Ab Initio QM/MM Studies of the Phosphoryl Transfer Reaction Catalyzed by PEP Mutase Suggest a Dissociative Metaphosphate Transition State (PMID:18331021); Theoretical Studies of Dissociative Phosphoryl Transfer in Interconversion of Phosphoenolpyruvate to Phosphonopyruvate: Solvent Effects, Thio Effects, and Implications for Enzymatic Reactions (PMID:16852731)

Mechanism proposal 2 (rating 1 of 3): This mechanism proposal represents the associative mechanism with a phosphorylated aspartate intermediate. Attack from Asp58 to the phosphate leads to a nucleophilic substitution reaction with oxyanion and phosphorylated aspartate intermediates being formed. This is followed by an oxyanion initiated a nulceophilic attack of the C3 on the phosphate to form the product in a second substitution reaction.
Step 1. Asp58 attacks the phosphate in a nucleophillic substitution reaction, forming a phosphorylated aspartate intermediate.
Step 2. There is nucelophilic attack from the C=C bond of the substrate to the Asp bound phosphate leading to the termination of the intermediate and the formation of the product.
Chemical components: intermediate terminated, overall product formed, bimolecular nucleophilic substitution, overall reactant used, intermediate formation, native state of enzyme regenerated
References: Helix swapping between two α/β barrels: crystal structure of phosphoenolpyruvate mutase with bound Mg2+–oxalate (PMID:10378273); Dissociative Phosphoryl Transfer in PEP Mutase Catalysis: Structure of the Enzyme/Sulfopyruvate Complex and Kinetic Properties of Mutants†,‡ (PMID:12162742); Ab Initio QM/MM Studies of the Phosphoryl Transfer Reaction Catalyzed by PEP Mutase Suggest a Dissociative Metaphosphate Transition State (PMID:18331021)

Catalytic residues:
- Ser46 (Ser46 in PDB 1pym chain A, CATH 3.20.20.60): electrostatic stabiliser, hydrogen bond donor, steric role
- Asp85 (Asp85 in PDB 1pym chain A, CATH 3.20.20.60): electrostatic stabiliser, hydrogen bond donor, metal ligand
- Glu114 (Glu114 in PDB 1pym chain A, CATH 3.20.20.60): electrostatic stabiliser, hydrogen bond donor
- Asp87 (Asp87 in PDB 1pym chain A, CATH 3.20.20.60): electrostatic stabiliser, hydrogen bond donor
- Arg159 (Arg159 in PDB 1pym chain A, CATH 3.20.20.60): electrostatic stabiliser, hydrogen bond donor, promote heterolysis
- His190 (His190 in PDB 1pym chain A, CATH 3.20.20.60): electrostatic stabiliser, hydrogen bond donor, promote heterolysis
- Asn122 (Asn122 in PDB 1pym chain A, CATH 3.20.20.60): electrostatic stabiliser, hydrogen bond donor, promote heterolysis
- Ser123 (Ser123 in PDB 1pym chain A, CATH 3.20.20.60): electrostatic stabiliser, hydrogen bond donor, promote heterolysis
- Leu48 (Leu48 in PDB 1pym chain A, CATH 3.20.20.60), main-N: electrostatic stabiliser, hydrogen bond donor, steric role
- Gly47 (Gly47 in PDB 1pym chain A, CATH 3.20.20.60), main-N: electrostatic stabiliser, steric role
- Lys120 (Lys120 in PDB 1pym chain A, CATH 3.20.20.60): electrostatic stabiliser, promote heterolysis
- Asp58 (Asp58 in PDB 1pym chain A, CATH 3.20.20.60): metal ligand, nucleofuge, nucleophile, promote heterolysis
